Glutathione biosynthesis in Pseudomonas entomophila (strain DSM 28517 / CCUG 61470 / CECT 7985 / L48)

Class: Sulfur metabolism

Sub-pathway: glutathione from L-cysteine and L-glutamate
Step 1 of 2: Glutamate--cysteine ligase, gene gshA (PSEEN0224), UniProt Q1IGL1, EC 6.3.2.2
  L-cysteine + L-glutamate + ATP = gamma-L-glutamyl-L-cysteine + ADP + phosphate + H(+) [RHEA:13285]
  Evidence for the pathway: by sequence model
